Ribosomal protein S12 methylthiotransferase accessory factor YcaO (ycaO, b0905, UniProt P75838)

Organism: Escherichia coli K-12 MG1655
General function: peptidyl-L-beta-methylthioaspartic acid biosynthetic process from peptidyl-aspartic acid
Specific function: Involved in beta-methylthiolation of ribosomal protein S12.

Gene Ontology
Function: peptidyl-L-beta-methylthioaspartic acid biosynthetic process from peptidyl-aspartic acid